KCNIP1: pathway-derived functional interactions
Reactome functional interaction network. Organism: Homo sapiens.

KCNIP1 is functionally linked, without direction, to [same complex] KCND1, KCND2, KCND3.